Organism: Homo sapiens
Source: CORUM
Purification: coimmunoprecipitation
Reference: PMID 15767459

Subunits (2):
- TOR1A (torsin family 1 member A): Torsin-1A
- TOR1AIP1 (torsin 1A interacting protein 1): Torsin-1A-interacting protein 1

Complex: LAP1-TOR1A complex
Functions: regulation of ATP-dependent activity
